RHEA:66908: 9 malonyl-CoA + acetyl-CoA + S-adenosyl-L-methionine + 13 NADPH + 20 H(+) = soppiline A + S-adenosyl-L-homocysteine + 9 CO2 + 13 NADP(+) + 10 CoA + 7 H2O

Left side:
- 9 x malonyl-CoA [malonyl-CoA(5−)]: CHEBI:57384; formula C24H33N7O19P3S, charge -5; SMILES CC(C)(COP(=O)([O-])OP(=O)([O-])OC[C@H]1O[C@@H](n2cnc3c(N)ncnc32)[C@H](O)[C@@H]1OP(=O)([O-])[O-])[C@@H](O)C(=O)NCCC(=O)NCCSC(=O)CC(=O)[O-]
- acetyl-CoA [acetyl-CoA(4−)]: CHEBI:57288; formula C23H34N7O17P3S, charge -4; SMILES CC(=O)SCCNC(=O)CCNC(=O)[C@H](O)C(C)(C)COP(=O)([O-])OP(=O)([O-])OC[C@H]1O[C@@H](n2cnc3c(N)ncnc32)[C@H](O)[C@@H]1OP(=O)([O-])[O-]
- S-adenosyl-L-methionine [S-adenosyl-L-methionine zwitterion]: CHEBI:59789; formula C15H23N6O5S, charge 1; SMILES C[S+](CC[C@H]([NH3+])C(=O)[O-])C[C@H]1O[C@@H](n2cnc3c(N)ncnc32)[C@H](O)[C@@H]1O
- 13 x NADPH [NADPH(4−)]: CHEBI:57783; formula C21H26N7O17P3, charge -4; SMILES NC(=O)C1=CN([C@@H]2O[C@H](COP(=O)([O-])OP(=O)([O-])OC[C@H]3O[C@@H](n4cnc5c(N)ncnc54)[C@H](OP(=O)([O-])[O-])[C@@H]3O)[C@@H](O)[C@H]2O)C=CC1
- 20 x H(+) [hydron]: CHEBI:15378; formula H, charge 1; SMILES [H+]
Right side:
- soppiline A [soppiline A(1−)]: CHEBI:167558; formula C21H33O3, charge -1; SMILES C/C=C(\C)CCCCCCC/C=C\C=C\C=C/C[C@@H](O)CC(=O)[O-]
- S-adenosyl-L-homocysteine [S-adenosyl-L-homocysteine zwitterion]: CHEBI:57856; formula C14H20N6O5S, charge 0; SMILES Nc1ncnc2c1ncn2[C@@H]1O[C@H](CSCC[C@H]([NH3+])C(=O)[O-])[C@@H](O)[C@H]1O
- 9 x CO2 [carbon dioxide]: CHEBI:16526; formula CO2, charge 0; SMILES O=C=O
- 13 x NADP(+) [NADP(3−)]: CHEBI:58349; formula C21H25N7O17P3, charge -3; SMILES NC(=O)c1ccc[n+]([C@@H]2O[C@H](COP(=O)([O-])OP(=O)([O-])OC[C@H]3O[C@@H](n4cnc5c(N)ncnc54)[C@H](OP(=O)([O-])[O-])[C@@H]3O)[C@@H](O)[C@H]2O)c1
- 10 x CoA [coenzyme A(4−)]: CHEBI:57287; formula C21H32N7O16P3S, charge -4; SMILES CC(C)(COP(=O)([O-])OP(=O)([O-])OC[C@H]1O[C@@H](n2cnc3c(N)ncnc32)[C@H](O)[C@@H]1OP(=O)([O-])[O-])[C@@H](O)C(=O)NCCC(=O)NCCS
- 7 x H2O [water]: CHEBI:15377; formula H2O, charge 0; SMILES O
Reaction SMILES (left to right): CC(C)(COP(=O)([O-])OP(=O)([O-])OC[C@H]1O[C@@H](N2C=NC3=C2N=CN=C3N)[C@H](O)[C@@H]1OP(=O)([O-])[O-])[C@@H](O)C(=O)NCCC(=O)NCCSC(=O)CC(=O)[O-].CC(C)(COP(=O)([O-])OP(=O)([O-])OC[C@H]1O[C@@H](N2C=NC3=C2N=CN=C3N)[C@H](O)[C@@H]1OP(=O)([O-])[O-])[C@@H](O)C(=O)NCCC(=O)NCCSC(=O)CC(=O)[O-].CC(C)(COP(=O)([O-])OP(=O)([O-])OC[C@H]1O[C@@H](N2C=NC3=C2N=CN=C3N)[C@H](O)[C@@H]1OP(=O)([O-])[O-])[C@@H](O)C(=O)NCCC(=O)NCCSC(=O)CC(=O)[O-].CC(C)(COP(=O)([O-])OP(=O)([O-])OC[C@H]1O[C@@H](N2C=NC3=C2N=CN=C3N)[C@H](O)[C@@H]1OP(=O)([O-])[O-])[C@@H](O)C(=O)NCCC(=O)NCCSC(=O)CC(=O)[O-].CC(C)(COP(=O)([O-])OP(=O)([O-])OC[C@H]1O[C@@H](N2C=NC3=C2N=CN=C3N)[C@H](O)[C@@H]1OP(=O)([O-])[O-])[C@@H](O)C(=O)NCCC(=O)NCCSC(=O)CC(=O)[O-].CC(C)(COP(=O)([O-])OP(=O)([O-])OC[C@H]1O[C@@H](N2C=NC3=C2N=CN=C3N)[C@H](O)[C@@H]1OP(=O)([O-])[O-])[C@@H](O)C(=O)NCCC(=O)NCCSC(=O)CC(=O)[O-].CC(C)(COP(=O)([O-])OP(=O)([O-])OC[C@H]1O[C@@H](N2C=NC3=C2N=CN=C3N)[C@H](O)[C@@H]1OP(=O)([O-])[O-])[C@@H](O)C(=O)NCCC(=O)NCCSC(=O)CC(=O)[O-].CC(C)(COP(=O)([O-])OP(=O)([O-])OC[C@H]1O[C@@H](N2C=NC3=C2N=CN=C3N)[C@H](O)[C@@H]1OP(=O)([O-])[O-])[C@@H](O)C(=O)NCCC(=O)NCCSC(=O)CC(=O)[O-].CC(C)(COP(=O)([O-])OP(=O)([O-])OC[C@H]1O[C@@H](N2C=NC3=C2N=CN=C3N)[C@H](O)[C@@H]1OP(=O)([O-])[O-])[C@@H](O)C(=O)NCCC(=O)NCCSC(=O)CC(=O)[O-].CC(=O)SCCNC(=O)CCNC(=O)[C@H](O)C(C)(C)COP(=O)([O-])OP(=O)([O-])OC[C@H]1O[C@@H](N2C=NC3=C2N=CN=C3N)[C@H](O)[C@@H]1OP(=O)([O-])[O-].C[S+](CC[C@H]([NH3+])C(=O)[O-])C[C@H]1O[C@@H](N2C=NC3=C2N=CN=C3N)[C@H](O)[C@@H]1O.NC(=O)C1=CN([C@@H]2O[C@H](COP(=O)([O-])OP(=O)([O-])OC[C@H]3O[C@@H](N4C=NC5=C4N=CN=C5N)[C@H](OP(=O)([O-])[O-])[C@@H]3O)[C@@H](O)[C@H]2O)C=CC1.NC(=O)C1=CN([C@@H]2O[C@H](COP(=O)([O-])OP(=O)([O-])OC[C@H]3O[C@@H](N4C=NC5=C4N=CN=C5N)[C@H](OP(=O)([O-])[O-])[C@@H]3O)[C@@H](O)[C@H]2O)C=CC1.NC(=O)C1=CN([C@@H]2O[C@H](COP(=O)([O-])OP(=O)([O-])OC[C@H]3O[C@@H](N4C=NC5=C4N=CN=C5N)[C@H](OP(=O)([O-])[O-])[C@@H]3O)[C@@H](O)[C@H]2O)C=CC1.NC(=O)C1=CN([C@@H]2O[C@H](COP(=O)([O-])OP(=O)([O-])OC[C@H]3O[C@@H](N4C=NC5=C4N=CN=C5N)[C@H](OP(=O)([O-])[O-])[C@@H]3O)[C@@H](O)[C@H]2O)C=CC1.NC(=O)C1=CN([C@@H]2O[C@H](COP(=O)([O-])OP(=O)([O-])OC[C@H]3O[C@@H](N4C=NC5=C4N=CN=C5N)[C@H](OP(=O)([O-])[O-])[C@@H]3O)[C@@H](O)[C@H]2O)C=CC1.NC(=O)C1=CN([C@@H]2O[C@H](COP(=O)([O-])OP(=O)([O-])OC[C@H]3O[C@@H](N4C=NC5=C4N=CN=C5N)[C@H](OP(=O)([O-])[O-])[C@@H]3O)[C@@H](O)[C@H]2O)C=CC1.NC(=O)C1=CN([C@@H]2O[C@H](COP(=O)([O-])OP(=O)([O-])OC[C@H]3O[C@@H](N4C=NC5=C4N=CN=C5N)[C@H](OP(=O)([O-])[O-])[C@@H]3O)[C@@H](O)[C@H]2O)C=CC1.NC(=O)C1=CN([C@@H]2O[C@H](COP(=O)([O-])OP(=O)([O-])OC[C@H]3O[C@@H](N4C=NC5=C4N=CN=C5N)[C@H](OP(=O)([O-])[O-])[C@@H]3O)[C@@H](O)[C@H]2O)C=CC1.NC(=O)C1=CN([C@@H]2O[C@H](COP(=O)([O-])OP(=O)([O-])OC[C@H]3O[C@@H](N4C=NC5=C4N=CN=C5N)[C@H](OP(=O)([O-])[O-])[C@@H]3O)[C@@H](O)[C@H]2O)C=CC1.NC(=O)C1=CN([C@@H]2O[C@H](COP(=O)([O-])OP(=O)([O-])OC[C@H]3O[C@@H](N4C=NC5=C4N=CN=C5N)[C@H](OP(=O)([O-])[O-])[C@@H]3O)[C@@H](O)[C@H]2O)C=CC1.NC(=O)C1=CN([C@@H]2O[C@H](COP(=O)([O-])OP(=O)([O-])OC[C@H]3O[C@@H](N4C=NC5=C4N=CN=C5N)[C@H](OP(=O)([O-])[O-])[C@@H]3O)[C@@H](O)[C@H]2O)C=CC1.NC(=O)C1=CN([C@@H]2O[C@H](COP(=O)([O-])OP(=O)([O-])OC[C@H]3O[C@@H](N4C=NC5=C4N=CN=C5N)[C@H](OP(=O)([O-])[O-])[C@@H]3O)[C@@H](O)[C@H]2O)C=CC1.NC(=O)C1=CN([C@@H]2O[C@H](COP(=O)([O-])OP(=O)([O-])OC[C@H]3O[C@@H](N4C=NC5=C4N=CN=C5N)[C@H](OP(=O)([O-])[O-])[C@@H]3O)[C@@H](O)[C@H]2O)C=CC1.[H+].[H+].[H+].[H+].[H+].[H+].[H+].[H+].[H+].[H+].[H+].[H+].[H+].[H+].[H+].[H+].[H+].[H+].[H+].[H+]>>C/C=C(\C)CCCCCCC/C=C\C=C\C=C/C[C@@H](O)CC(=O)[O-].NC1=NC=NC2=C1N=CN2[C@@H]1O[C@H](CSCC[C@H]([NH3+])C(=O)[O-])[C@@H](O)[C@H]1O.O=C=O.O=C=O.O=C=O.O=C=O.O=C=O.O=C=O.O=C=O.O=C=O.O=C=O.NC(=O)C1=CC=C[N+]([C@@H]2O[C@H](COP(=O)([O-])OP(=O)([O-])OC[C@H]3O[C@@H](N4C=NC5=C4N=CN=C5N)[C@H](OP(=O)([O-])[O-])[C@@H]3O)[C@@H](O)[C@H]2O)=C1.NC(=O)C1=CC=C[N+]([C@@H]2O[C@H](COP(=O)([O-])OP(=O)([O-])OC[C@H]3O[C@@H](N4C=NC5=C4N=CN=C5N)[C@H](OP(=O)([O-])[O-])[C@@H]3O)[C@@H](O)[C@H]2O)=C1.NC(=O)C1=CC=C[N+]([C@@H]2O[C@H](COP(=O)([O-])OP(=O)([O-])OC[C@H]3O[C@@H](N4C=NC5=C4N=CN=C5N)[C@H](OP(=O)([O-])[O-])[C@@H]3O)[C@@H](O)[C@H]2O)=C1.NC(=O)C1=CC=C[N+]([C@@H]2O[C@H](COP(=O)([O-])OP(=O)([O-])OC[C@H]3O[C@@H](N4C=NC5=C4N=CN=C5N)[C@H](OP(=O)([O-])[O-])[C@@H]3O)[C@@H](O)[C@H]2O)=C1.NC(=O)C1=CC=C[N+]([C@@H]2O[C@H](COP(=O)([O-])OP(=O)([O-])OC[C@H]3O[C@@H](N4C=NC5=C4N=CN=C5N)[C@H](OP(=O)([O-])[O-])[C@@H]3O)[C@@H](O)[C@H]2O)=C1.NC(=O)C1=CC=C[N+]([C@@H]2O[C@H](COP(=O)([O-])OP(=O)([O-])OC[C@H]3O[C@@H](N4C=NC5=C4N=CN=C5N)[C@H](OP(=O)([O-])[O-])[C@@H]3O)[C@@H](O)[C@H]2O)=C1.NC(=O)C1=CC=C[N+]([C@@H]2O[C@H](COP(=O)([O-])OP(=O)([O-])OC[C@H]3O[C@@H](N4C=NC5=C4N=CN=C5N)[C@H](OP(=O)([O-])[O-])[C@@H]3O)[C@@H](O)[C@H]2O)=C1.NC(=O)C1=CC=C[N+]([C@@H]2O[C@H](COP(=O)([O-])OP(=O)([O-])OC[C@H]3O[C@@H](N4C=NC5=C4N=CN=C5N)[C@H](OP(=O)([O-])[O-])[C@@H]3O)[C@@H](O)[C@H]2O)=C1.NC(=O)C1=CC=C[N+]([C@@H]2O[C@H](COP(=O)([O-])OP(=O)([O-])OC[C@H]3O[C@@H](N4C=NC5=C4N=CN=C5N)[C@H](OP(=O)([O-])[O-])[C@@H]3O)[C@@H](O)[C@H]2O)=C1.NC(=O)C1=CC=C[N+]([C@@H]2O[C@H](COP(=O)([O-])OP(=O)([O-])OC[C@H]3O[C@@H](N4C=NC5=C4N=CN=C5N)[C@H](OP(=O)([O-])[O-])[C@@H]3O)[C@@H](O)[C@H]2O)=C1.NC(=O)C1=CC=C[N+]([C@@H]2O[C@H](COP(=O)([O-])OP(=O)([O-])OC[C@H]3O[C@@H](N4C=NC5=C4N=CN=C5N)[C@H](OP(=O)([O-])[O-])[C@@H]3O)[C@@H](O)[C@H]2O)=C1.NC(=O)C1=CC=C[N+]([C@@H]2O[C@H](COP(=O)([O-])OP(=O)([O-])OC[C@H]3O[C@@H](N4C=NC5=C4N=CN=C5N)[C@H](OP(=O)([O-])[O-])[C@@H]3O)[C@@H](O)[C@H]2O)=C1.NC(=O)C1=CC=C[N+]([C@@H]2O[C@H](COP(=O)([O-])OP(=O)([O-])OC[C@H]3O[C@@H](N4C=NC5=C4N=CN=C5N)[C@H](OP(=O)([O-])[O-])[C@@H]3O)[C@@H](O)[C@H]2O)=C1.CC(C)(COP(=O)([O-])OP(=O)([O-])OC[C@H]1O[C@@H](N2C=NC3=C2N=CN=C3N)[C@H](O)[C@@H]1OP(=O)([O-])[O-])[C@@H](O)C(=O)NCCC(=O)NCCS.CC(C)(COP(=O)([O-])OP(=O)([O-])OC[C@H]1O[C@@H](N2C=NC3=C2N=CN=C3N)[C@H](O)[C@@H]1OP(=O)([O-])[O-])[C@@H](O)C(=O)NCCC(=O)NCCS.CC(C)(COP(=O)([O-])OP(=O)([O-])OC[C@H]1O[C@@H](N2C=NC3=C2N=CN=C3N)[C@H](O)[C@@H]1OP(=O)([O-])[O-])[C@@H](O)C(=O)NCCC(=O)NCCS.CC(C)(COP(=O)([O-])OP(=O)([O-])OC[C@H]1O[C@@H](N2C=NC3=C2N=CN=C3N)[C@H](O)[C@@H]1OP(=O)([O-])[O-])[C@@H](O)C(=O)NCCC(=O)NCCS.CC(C)(COP(=O)([O-])OP(=O)([O-])OC[C@H]1O[C@@H](N2C=NC3=C2N=CN=C3N)[C@H](O)[C@@H]1OP(=O)([O-])[O-])[C@@H](O)C(=O)NCCC(=O)NCCS.CC(C)(COP(=O)([O-])OP(=O)([O-])OC[C@H]1O[C@@H](N2C=NC3=C2N=CN=C3N)[C@H](O)[C@@H]1OP(=O)([O-])[O-])[C@@H](O)C(=O)NCCC(=O)NCCS.CC(C)(COP(=O)([O-])OP(=O)([O-])OC[C@H]1O[C@@H](N2C=NC3=C2N=CN=C3N)[C@H](O)[C@@H]1OP(=O)([O-])[O-])[C@@H](O)C(=O)NCCC(=O)NCCS.CC(C)(COP(=O)([O-])OP(=O)([O-])OC[C@H]1O[C@@H](N2C=NC3=C2N=CN=C3N)[C@H](O)[C@@H]1OP(=O)([O-])[O-])[C@@H](O)C(=O)NCCC(=O)NCCS.CC(C)(COP(=O)([O-])OP(=O)([O-])OC[C@H]1O[C@@H](N2C=NC3=C2N=CN=C3N)[C@H](O)[C@@H]1OP(=O)([O-])[O-])[C@@H](O)C(=O)NCCC(=O)NCCS.CC(C)(COP(=O)([O-])OP(=O)([O-])OC[C@H]1O[C@@H](N2C=NC3=C2N=CN=C3N)[C@H](O)[C@@H]1OP(=O)([O-])[O-])[C@@H](O)C(=O)NCCC(=O)NCCS.[H]O[H].[H]O[H].[H]O[H].[H]O[H].[H]O[H].[H]O[H].[H]O[H]
Status: approved, chemically balanced.

Enzymes curated in Swiss-Prot (1 proteins, 1 organisms):
- Penicillium soppii: pspA, Highly reducing polyketide synthase pspA (P0DUK1; physiological direction left-to-right; experimental; PMID:31086874)

Literature: PMID:31086874
